MNXR178128: CHERTARM-RXN.c

Reaction: S-adenosyl-L-homocysteine (MNXM1102167) + TAR-GLUME (MNXM683408) = S-adenosyl-L-methionine (MNXM1363767) + TAR-GLU (MNXM683407)
Not balanced or not checked.
Compounds:
- S-adenosyl-L-homocysteine (MNXM1102167; chebi:57856), C14H20N6O5S, charge 0, SMILES NC1=NC=NC2=C1N=CN2[C@@H]1O[C@H](CSCC[C@H]([NH3+])C(=O)[O-])[C@@H](O)[C@H]1O
- TAR-GLUME (MNXM683408; seedM:cpd29590)
- S-adenosyl-L-methionine (MNXM1363767; chebi:59789), C15H23N6O5S, charge 1, SMILES C[S+](CC[C@H]([NH3+])C(=O)[O-])C[C@H]1O[C@@H](N2C=NC3=C2N=CN=C3N)[C@H](O)[C@@H]1O
- TAR-GLU (MNXM683407; seedM:cpd29589)
EC numbers: 2.1.1.-

The same reaction in each source database:
- ModelSEED rxn27760 (CHERTARM-RXN.c): S-Adenosyl-L-methionine + TAR-GLU = S-Adenosyl-homocysteine + TAR-GLUME
